Pathway figure: Periodontal Ligament Stem Cell-Derived Small Extracellular Vesicles Embedded in Matrigel Enhance Bone Repair Through the Adenosine Receptor Signaling Pathway
Paper: Periodontal Ligament Stem Cell-Derived Small Extracellular Vesicles Embedded in Matrigel Enhance Bone Repair Through the Adenosine Receptor Signaling Pathway. Bingjiao Zhao, et al. Int J Nanomedicine. 2022;17:519-536. PMC8819539, F1
Candidate Homo sapiens genes, from OCR of the figure and alias matching: FGF2, PCNA, BCL2

Caption: Figure
